One subsystem of iG2583_1286, a genome-scale metabolic model of Escherichia coli O55:H7 str. CB9615: 271 reactions and 7 genes (part 1 of 2).

1. (R)-Propane-1,2-diol transport via diffusion (extracellular to periplasm)
   (R)-Propane-1,2-diol [extracellular space] ⇌ (R)-Propane-1,2-diol [periplasm]
   Genes: phoE or ompF or ompN or ompC

2. (S)-Propane-1,2-diol transport via diffusion (extracellular to periplasm)
   (S)-Propane-1,2-diol [extracellular space] ⇌ (S)-Propane-1,2-diol [periplasm]
   Genes: phoE or ompF or ompN or ompC

3. 23cAMP transport via diffusion (extracellular to periplasm)
   2',3'-Cyclic AMP [extracellular space] ⇌ 2',3'-Cyclic AMP [periplasm]
   Genes: phoE or ompF or ompN or ompC

4. 23cCMP transport via diffusion (extracellular to periplasm)
   2',3'-Cyclic CMP [extracellular space] ⇌ 2',3'-Cyclic CMP [periplasm]
   Genes: phoE or ompF or ompN or ompC

5. 23cGMP transport via diffusion (extracellular to periplasm)
   2',3'-Cyclic GMP [extracellular space] ⇌ 2',3'-Cyclic GMP [periplasm]
   Genes: phoE or ompF or ompN or ompC

6. 23cUMP transport via diffusion (extracellular to periplasm)
   2',3'-Cyclic UMP [extracellular space] ⇌ 2',3'-Cyclic UMP [periplasm]
   Genes: phoE or ompF or ompN or ompC

7. 2,3-diaminopropionate transport via diffusion
   2,3-diaminopropionate [extracellular space] ⇌ 2,3-diaminopropionate [periplasm]
   Genes: phoE or ompF or ompN or ompC

8. Meso-2,6-Diaminoheptanedioate transport via diffusion (extracellular to periplasm)
   Meso-2,6-Diaminoheptanedioate [extracellular space] ⇌ Meso-2,6-Diaminoheptanedioate [periplasm]
   Genes: phoE or ompF or ompN or ompC

9. Dihydroxyphenylacetaldehyde transport via diffusion (extracellular to periplasm)
   3,4-Dihydroxyphenylacetaldehyde [extracellular space] ⇌ 3,4-Dihydroxyphenylacetaldehyde [periplasm]
   Genes: phoE or ompF or ompN or ompC

10. 3AMP transport via diffusion (extracellular to periplasm)
   3 AMP [extracellular space] ⇌ 3 AMP [periplasm]
   Genes: phoE or ompF or ompN or ompC

11. 3CMP transport via diffusion (extracellular to periplasm)
   3 CMP [extracellular space] ⇌ 3 CMP [periplasm]
   Genes: phoE or ompF or ompN or ompC

12. 3GMP transport via diffusion (extracellular to periplasm)
   Guanosine 3 phosphate [extracellular space] ⇌ Guanosine 3 phosphate [periplasm]
   Genes: ompF or ompN or ompC or phoE

13. LalaDgluMdap (tripeptide) transport via diffusion (extracellular to periplasm)
   L-alanine-D-glutamate-meso-2,6-diaminoheptanedioate [extracellular space] ⇌ L-alanine-D-glutamate-meso-2,6-diaminoheptanedioate [periplasm]
   Genes: phoE or ompF or ompN or ompC

14. 3UMP transport via diffusion (extracellular to periplasm)
   3 UMP [extracellular space] ⇌ 3 UMP [periplasm]
   Genes: phoE or ompF or ompN or ompC

15. 4-hydroxyphenylacetaldehyde transport via diffusion (extracellular to periplasm)
   4-Hydroxyphenylacetaldehyde [extracellular space] ⇌ 4-Hydroxyphenylacetaldehyde [periplasm]
   Genes: phoE or ompF or ompN or ompC

16. LalaDgluMdapDala (pentapeptide) transport via diffusion (extracellular to periplasm)
   L-alanine-D-glutamate-meso-2,6-diaminoheptanedioate-D-alanine [extracellular space] ⇌ L-alanine-D-glutamate-meso-2,6-diaminoheptanedioate-D-alanine [periplasm]
   Genes: phoE or ompF or ompN or ompC

17. 5-Dehydro-D-gluconate transport via diffusion (extracellular to periplasm)
   5-Dehydro-D-gluconate [extracellular space] ⇌ 5-Dehydro-D-gluconate [periplasm]
   Genes: phoE or ompF or ompC or ompN

18. 5-Methylthio-D-ribose transport via proton diffusion (extracellular to periplasm)
   5-Methylthio-D-ribose [extracellular space] ⇌ 5-Methylthio-D-ribose [periplasm]
   Genes: ompN or ompF or ompC or phoE

19. 3-hydroxypropionate transport via diffusion (extracellular to periplasm)
   3-Hydroxypropanoate [extracellular space] ⇌ 3-Hydroxypropanoate [periplasm]
   Genes: ompN or ompF or ompC or phoE

20. 4-aminobutyrate transport via diffusion (extracellular to periplasm)
   4-Aminobutanoate [extracellular space] ⇌ 4-Aminobutanoate [periplasm]
   Genes: phoE or ompF or ompN or ompC

21. Acetaldehyde transport via diffusion (extracellular to periplasm)
   Acetaldehyde [extracellular space] ⇌ Acetaldehyde [periplasm]
   Genes: phoE or ompF or ompN or ompC

22. N-acetyl-D-galactosamine 1-phosphate transport via diffusion (extracellular to periplasm)
   N-Acetyl-D-galactosamine 1-phosphate [extracellular space] ⇌ N-Acetyl-D-galactosamine 1-phosphate [periplasm]
   Genes: phoE or ompF or ompN or ompC

23. N-acetyl-D-galactosamine transport via diffusion (extracellular to periplasm)
   N-Acetyl-D-galactosamine [extracellular space] ⇌ N-Acetyl-D-galactosamine [periplasm]
   Genes: phoE or ompF or ompN or ompC

24. Acetoacetate transport via diffusion (extracellular to periplasm)
   Acetoacetate [extracellular space] ⇌ Acetoacetate [periplasm]
   Genes: phoE or ompF or ompN or ompC

25. N-acetyl-D-glucosamine 1-phosphate transport via diffusion (extracellular to periplasm)
   N-Acetyl-D-glucosamine 1-phosphate [extracellular space] ⇌ N-Acetyl-D-glucosamine 1-phosphate [periplasm]
   Genes: phoE or ompF or ompN or ompC

26. N-Acetyl-D-glucosamine transport via diffusion (extracellular to periplasm)
   N-Acetyl-D-glucosamine [extracellular space] ⇌ N-Acetyl-D-glucosamine [periplasm]
   Genes: phoE or ompF or ompN or ompC

27. O-Acetyl-L-serine transport via diffusion (extracellular to periplasm)
   O-Acetyl-L-serine [extracellular space] ⇌ O-Acetyl-L-serine [periplasm]
   Genes: ompN or ompC or phoE or ompF

28. Acetate transport via diffusion (extracellular to periplasm)
   Acetate [extracellular space] ⇌ Acetate [periplasm]
   Genes: phoE or ompF or ompN or ompC

29. N-acetyl-D-mannosamine transport via diffusion (extracellular to periplasm)
   N-Acetyl-D-mannosamine [extracellular space] ⇌ N-Acetyl-D-mannosamine [periplasm]
   Genes: phoE or ompF or ompN or ompC

30. N-acetylmuramate transport via diffusion (extracellular to periplasm)
   N-Acetylmuramate [extracellular space] → N-Acetylmuramate [periplasm]
   Genes: phoE or ompF or ompN or ompC

31. Adenine transport via diffusion (extracellular to periplasm)
   Adenine [extracellular space] ⇌ Adenine [periplasm]
   Genes: phoE or ompF or ompN or ompC

32. Alpha-ketoglutarate transport via diffusion (extracellular to periplasm)
   2-Oxoglutarate [extracellular space] ⇌ 2-Oxoglutarate [periplasm]
   Genes: phoE or ompF or ompN or ompC

33. Agmatine transport via diffusion (extracellular to periplasm)
   Agmatine [extracellular space] ⇌ Agmatine [periplasm]
   Genes: phoE or ompF or ompN or ompC

34. D-alanyl-D-alanine (DalaDala) transport via diffusion (extracellular to periplasm)
   D-Alanyl-D-alanine [extracellular space] ⇌ D-Alanyl-D-alanine [periplasm]
   Genes: phoE or ompF or ompN or ompC

35. L-alanine transport via diffusion (extracellular to periplasm)
   L-Alanine [extracellular space] ⇌ L-Alanine [periplasm]
   Genes: phoE or ompF or ompN or ompC

36. Allantoin transport via diffusion (extracellular to periplasm)
   Allantoin [extracellular space] ⇌ Allantoin [periplasm]
   Genes: phoE or ompF or ompN or ompC

37. Allose transport via diffusion (extracellular to periplasm)
   D-Allose [extracellular space] ⇌ D-Allose [periplasm]
   Genes: phoE or ompF or ompN or ompC

38. L-asparagine transport via diffusion (extracellular to periplasm)
   L-Asparagine [extracellular space] ⇌ L-Asparagine [periplasm]
   Genes: phoE or ompF or ompN or ompC

39. AMP transport via diffusion (extracellular to periplasm)
   AMP [extracellular space] ⇌ AMP [periplasm]
   Genes: ompC or ompF or ompN or phoE

40. GlcNAc-anhMurNAc transport via diffusion (extracellular to periplasm)
   N-Acetyl-D-glucosamine(anhydrous)N-Acetylmuramic acid [extracellular space] ⇌ N-Acetyl-D-glucosamine(anhydrous)N-Acetylmuramic acid [periplasm]
   Genes: phoE or ompF or ompN or ompC

41. Arsenite transport via diffusion (extracellular to periplasm)
   Arsenite [extracellular space] ⇌ Arsenite [periplasm]
   Genes: phoE or ompF or ompN or ompC

42. Arbutin transport via diffusion (extracellular to periplasm)
   Arbutin [extracellular space] → Arbutin [periplasm]
   Genes: ompC or ompN or phoE or ompF

43. L-arabinose transport via diffusion (extracellular to periplasm)
   L-Arabinose [extracellular space] ⇌ L-Arabinose [periplasm]
   Genes: phoE or ompF or ompN or ompC

44. Cadmium (Cd+2) transport via diffusion (extracellular to periplasm)
   Cadmium [extracellular space] ⇌ Cadmium [periplasm]
   Genes: phoE or ompF or ompN or ompC

45. L-arginine transport via diffusion (extracellular to periplasm)
   L-Arginine [extracellular space] ⇌ L-Arginine [periplasm]
   Genes: phoE or ompF or ompN or ompC

46. L-ascorbate transport via diffusion (extracellular to periplasm)
   L-Ascorbate [extracellular space] ⇌ L-Ascorbate [periplasm]
   Genes: phoE or ompF or ompN or ompC

47. L-Cysteinylglycine transport via diffusion (extracellular to periplasm)
   Cys Gly [extracellular space] ⇌ Cys Gly [periplasm]
   Genes: phoE or ompF or ompN or ompC

48. Chloride (Cl-1) transport via diffusion (extracellular to periplasm)
   Chloride [extracellular space] ⇌ Chloride [periplasm]
   Genes: phoE or ompF or ompN or ompC

49. Choline transport via diffusion (extracellular to periplasm)
   Choline [extracellular space] ⇌ Choline [periplasm]
   Genes: phoE or ompF or ompN or ompC

50. Chitobiose transport via diffusion (extracellular to periplasm)
   N,N'-diacetylchitobiose [extracellular space] ⇌ N,N'-diacetylchitobiose [periplasm]
   Genes: ompC or ompF or ompN or phoE

51. CMP transport via diffusion (extracellular to periplasm)
   CMP [extracellular space] ⇌ CMP [periplasm]
   Genes: phoE or ompF or ompN or ompC

52. Citrate transport via diffusion (extracellular to periplasm)
   Citrate [extracellular space] ⇌ Citrate [periplasm]
   Genes: phoE or ompF or ompN or ompC

53. Chloramphenicol transport via diffusion (extracellular to periplasm)
   Chloramphenicol [extracellular space] ⇌ Chloramphenicol [periplasm]
   Genes: ompN or ompC or ompF or phoE

54. CO2 transport via diffusion (extracellular to periplasm)
   CO2 [extracellular space] ⇌ CO2 [periplasm]
   Genes: phoE or ompF or ompN or ompC

55. Cobalt (Co+2) transport via diffusion (extracellular to periplasm)
   Co2+ [extracellular space] ⇌ Co2+ [periplasm]
   Genes: phoE or ompF or ompN or ompC

56. Copper (Cu+2) transport via diffusion (extracellular to periplasm)
   Copper [extracellular space] ⇌ Copper [periplasm]
   Genes: ompC or phoE or ompF or ompN

57. Copper (Cu+1) transport via diffusion (extracellular to periplasm)
   Cu+ [extracellular space] ⇌ Cu+ [periplasm]
   Genes: phoE or ompF or ompN or ompC

58. L-aspartate transport via diffusion (extracellular to periplasm)
   L-Aspartate [extracellular space] ⇌ L-Aspartate [periplasm]
   Genes: phoE or ompF or ompN or ompC

59. Cyanide transport via diffusion (extracellular to periplasm)
   Hydrogen cyanide [extracellular space] ⇌ Hydrogen cyanide [periplasm]
   Genes: phoE or ompF or ompN or ompC

60. Cyanate transport via diffusion (extracellular to periplasm)
   Cyanate [extracellular space] ⇌ Cyanate [periplasm]
   Genes: phoE or ompF or ompN or ompC

61. D-carnitine transport via diffusion (extracellular to periplasm)
   D-Carnitine [extracellular space] ⇌ D-Carnitine [periplasm]
   Genes: ompN or ompC or ompF or phoE

62. D-cysteine transport via diffusion (extracellular to periplasm)
   D-Cysteine [extracellular space] ⇌ D-Cysteine [periplasm]
   Genes: phoE or ompF or ompN or ompC

63. L-carnitine transport via diffusion (extracellular to periplasm)
   L-Carnitine [extracellular space] ⇌ L-Carnitine [periplasm]
   Genes: phoE or ompF or ompN or ompC

64. L-cysteine transport via diffusion (extracellular to periplasm)
   L-Cysteine [extracellular space] ⇌ L-Cysteine [periplasm]
   Genes: phoE or ompF or ompN or ompC

65. Cytosine transport via diffusion (extracellular to periplasm)
   Cytosine [extracellular space] ⇌ Cytosine [periplasm]
   Genes: phoE or ompF or ompN or ompC

66. Cytidine transport via diffusion (extracellular to periplasm)
   Cytidine [extracellular space] ⇌ Cytidine [periplasm]
   Genes: phoE or ompF or ompN or ompC

67. 1,5-Diaminopentane transport via diffusion (extracellular to periplasm)
   1,5-Diaminopentane [extracellular space] ⇌ 1,5-Diaminopentane [periplasm]
   Genes: phoE or ompF or ompN or ompC

68. D-lactate transport via diffusion (extracellular to periplasm)
   D-Lactate [extracellular space] ⇌ D-Lactate [periplasm]
   Genes: phoE or ompF or ompN or ompC

69. Decanoate transport via diffusion (extracellular to periplasm)
   Decanoate (n-C10:0) [extracellular space] ⇌ Decanoate (n-C10:0) [periplasm]
   Genes: phoE or ompF or ompN or ompC

70. D-Alanine transport via diffusion (extracellular to periplasm)
   D-Alanine [extracellular space] ⇌ D-Alanine [periplasm]
   Genes: phoE or ompF or ompN or ompC

71. Beta-alanine transport via diffusion (extracellular to periplasm)
   Beta-Alanine [extracellular space] ⇌ Beta-Alanine [periplasm]
   Genes: phoE or ompF or ompN or ompC

72. DAMP transport via diffusion (extracellular to periplasm)
   DAMP [extracellular space] ⇌ DAMP [periplasm]
   Genes: phoE or ompF or ompN or ompC

73. DCMP transport via diffusion (extracellular to periplasm)
   DCMP [extracellular space] ⇌ DCMP [periplasm]
   Genes: phoE or ompF or ompN or ompC

74. 2-dehydro-3-deoxy-D-gluconate transport via diffusion (extracellular to periplasm)
   2-Dehydro-3-deoxy-D-gluconate [extracellular space] ⇌ 2-Dehydro-3-deoxy-D-gluconate [periplasm]
   Genes: ompF or ompN or ompC or phoE

75. DIMP transport via diffusion (extracellular to periplasm)
   DIMP C10H12N4O7P [extracellular space] ⇌ DIMP C10H12N4O7P [periplasm]
   Genes: phoE or ompF or ompN or ompC

76. Deoxyinosine transport via diffusion (extracellular to periplasm)
   Deoxyinosine [extracellular space] ⇌ Deoxyinosine [periplasm]
   Genes: phoE or ompF or ompN or ompC

77. DGMP transport via diffusion (extracellular to periplasm)
   DGMP [extracellular space] ⇌ DGMP [periplasm]
   Genes: phoE or ompF or ompN or ompC

78. Deoxyguanosine transport via diffusion (extracellular to periplasm)
   Deoxyguanosine [extracellular space] ⇌ Deoxyguanosine [periplasm]
   Genes: phoE or ompF or ompN or ompC

79. Dihydroxyacetone transport via diffusion (extracellular to periplasm)
   Dihydroxyacetone [extracellular space] ⇌ Dihydroxyacetone [periplasm]
   Genes: phoE or ompF or ompN or ompC

80. Dimethyl sulfoxide transport via diffusion (extracellular to periplasm)
   Dimethyl sulfoxide [extracellular space] ⇌ Dimethyl sulfoxide [periplasm]
   Genes: phoE or ompF or ompN or ompC

81. Dimethyl sulfide transport via diffusion (extracellular to periplasm)
   Dimethyl sulfide [extracellular space] ⇌ Dimethyl sulfide [periplasm]
   Genes: phoE or ompF or ompN or ompC

82. Dopamine transport via diffusion (extracellular to periplasm)
   Dopamine [extracellular space] ⇌ Dopamine [periplasm]
   Genes: phoE or ompF or ompN or ompC

83. Doxorubicin transport via diffusion (extracellular to periplasm)
   Doxorubicin [extracellular space] ⇌ Doxorubicin [periplasm]
   Genes: ompN or ompC or ompF or phoE

84. Biotin transport via diffusion (extracellular to periplasm)
   Biotin [extracellular space] ⇌ Biotin [periplasm]
   Genes: ompC or ompN or phoE or ompF

85. D-serine transport via diffusion (extracellular to periplasm)
   D-Serine [extracellular space] ⇌ D-Serine [periplasm]
   Genes: phoE or ompF or ompN or ompC

86. Butanesulfonate transport via diffusion (extracellular to periplasm)
   Butanesulfonate [extracellular space] ⇌ Butanesulfonate [periplasm]
   Genes: phoE or ompF or ompN or ompC

87. DTMP transport via diffusion (extracellular to periplasm)
   DTMP [extracellular space] ⇌ DTMP [periplasm]
   Genes: phoE or ompF or ompN or ompC

88. DUMP transport via diffusion (extracellular to periplasm)
   DUMP [extracellular space] ⇌ DUMP [periplasm]
   Genes: phoE or ompF or ompN or ompC

89. Butyrate transport via diffusion (extracellular to periplasm)
   Butyrate (n-C4:0) [extracellular space] ⇌ Butyrate (n-C4:0) [periplasm]
   Genes: phoE or ompF or ompN or ompC

90. Fructose 6-phosphate transport via diffusion (extracellular to periplasm)
   D-Fructose 6-phosphate [extracellular space] ⇌ D-Fructose 6-phosphate [periplasm]
   Genes: phoE or ompF or ompN or ompC

91. Calcium (Ca+2) transport via diffusion (extracellular to periplasm), EC 3.6.3.8
   Calcium [extracellular space] ⇌ Calcium [periplasm]
   Genes: phoE or ompF or ompN or ompC

92. Ethanolamine transport via diffusion (extracellular)
   Ethanolamine [extracellular space] ⇌ Ethanolamine [periplasm]
   Genes: phoE or ompF or ompN or ompC

93. Formaldehyde transport via diffusion (extracellular to periplasm)
   Formaldehyde [extracellular space] ⇌ Formaldehyde [periplasm]
   Genes: phoE or ompF or ompN or ompC

94. Ethanesulfonate transport via diffusion (extracellular to periplasm)
   Ethanesulfonate [extracellular space] ⇌ Ethanesulfonate [periplasm]
   Genes: phoE or ompF or ompN or ompC

95. Ethanol transport via diffusion (extracellular to periplasm)
   Ethanol [extracellular space] ⇌ Ethanol [periplasm]
   Genes: phoE or ompF or ompN or ompC

96. Fructoselysine transporter via diffusion (extracellular)
   Fructoselysine [extracellular space] ⇌ Fructoselysine [periplasm]
   Genes: phoE or ompF or ompN or ompC

97. D-fructuronate transport via diffusion (extracellular)
   D-Fructuronate [extracellular space] ⇌ D-Fructuronate [periplasm]
   Genes: phoE or ompF or ompN or ompC

98. D-fructose transport via diffusion (extracellular to periplasm)
   D-Fructose [extracellular space] ⇌ D-Fructose [periplasm]
   Genes: phoE or ompF or ompN or ompC

99. Iron (II) transport via diffusion (extracellular to periplasm)
   Fe2+ [extracellular space] ⇌ Fe2+ [periplasm]
   Genes: phoE or ompF or ompN or ompC

100. L-fucose transport via diffusion (extracellular to periplasm)
   L-Fucose [extracellular space] ⇌ L-Fucose [periplasm]
   Genes: phoE or ompF or ompN or ompC

101. Fumarate transport via diffusion (extracellular to periplasm)
   Fumarate [extracellular space] ⇌ Fumarate [periplasm]
   Genes: phoE or ompF or ompN or ompC

102. Fusidic acid transport via diffusion (extracellular to periplasm)
   Fusidic acid [extracellular space] ⇌ Fusidic acid [periplasm]
   Genes: ompN or ompC or ompF or phoE

103. Iron (III) transport via diffusion (extracellular to periplasm)
   Iron (Fe3+) [extracellular space] ⇌ Iron (Fe3+) [periplasm]
   Genes: phoE or ompF or ompN or ompC

104. D-glucose 1-phosphate transport via diffusion
   D-Glucose 1-phosphate [extracellular space] ⇌ D-Glucose 1-phosphate [periplasm]
   Genes: phoE or ompF or ompN or ompC

105. Glucose 6-phosphate transport via diffusion (extracellular to periplasm)
   D-Glucose 6-phosphate [extracellular space] ⇌ D-Glucose 6-phosphate [periplasm]
   Genes: phoE or ompF or ompN or ompC

106. D-galactose 1-phosphate transport via diffusion (extracellular to periplasm)
   Alpha-D-Galactose 1-phosphate [extracellular space] ⇌ Alpha-D-Galactose 1-phosphate [periplasm]
   Genes: phoE or ompF or ompN or ompC

107. Beta D-galactose transport via diffusion (extracellular to periplasm)
   Beta D-Galactose [extracellular space] ⇌ Beta D-Galactose [periplasm]
   Genes: phoE or ompF or ompN or ompC

108. L-galactonate transport via diffusion (extracellular to periplasm)
   L-Galactonate [extracellular space] ⇌ L-Galactonate [periplasm]
   Genes: ompC or ompN or ompF or phoE

109. D-galactonate transport via diffusion (extracellular to periplasm)
   D-Galactonate [extracellular space] ⇌ D-Galactonate [periplasm]
   Genes: phoE or ompF or ompN or ompC

110. D-galactarte transport via diffusion (extracellular to periplasm)
   D-Galactarate [extracellular space] ⇌ D-Galactarate [periplasm]
   Genes: phoE or ompF or ompN or ompC

111. Glycero-3-phosphocholine transport via diffusion (extracellular to periplasm)
   Sn-Glycero-3-phosphocholine [extracellular space] ⇌ Sn-Glycero-3-phosphocholine [periplasm]
   Genes: phoE or ompF or ompN or ompC

112. Galactitol transport via diffusion (extracellular to periplasm)
   Galactitol [extracellular space] ⇌ Galactitol [periplasm]
   Genes: phoE or ompF or ompN or ompC

113. D-galacturonate transport via diffusion (extracellular to periplasm)
   D-Galacturonate [extracellular space] ⇌ D-Galacturonate [periplasm]
   Genes: phoE or ompF or ompN or ompC

114. Glycero-3-phosphoethanolamine transport via diffusion (extracellular to periplasm)
   Sn-Glycero-3-phosphoethanolamine [extracellular space] ⇌ Sn-Glycero-3-phosphoethanolamine [periplasm]
   Genes: ompF or ompN or ompC or phoE

115. Glycerophoglycerol transport via diffusion (extracellular to periplasm)
   Glycerophosphoglycerol [extracellular space] ⇌ Glycerophosphoglycerol [periplasm]
   Genes: phoE or ompF or ompN or ompC

116. D-galactose transport via diffusion (extracellular to periplasm)
   D-Galactose [extracellular space] ⇌ D-Galactose [periplasm]
   Genes: phoE or ompF or ompN or ompC

117. Glycero-3-phospho-1-inositol transport via diffusion (extracellular to periplasm)
   Sn-Glycero-3-phospho-1-inositol [extracellular space] ⇌ Sn-Glycero-3-phospho-1-inositol [periplasm]
   Genes: phoE or ompF or ompN or ompC

118. D-glucosamine 6-phosphate transport via diffusion (extracellular to periplasm)
   D-Glucosamine 6-phosphate [extracellular space] ⇌ D-Glucosamine 6-phosphate [periplasm]
   Genes: phoE or ompF or ompN or ompC

119. D-glucosamine transport via diffusion (extracellular to periplasm)
   D-Glucosamine [extracellular space] ⇌ D-Glucosamine [periplasm]
   Genes: phoE or ompF or ompN or ompC

120. Gamma-butyrobetaine transport via diffusion (extracellular to periplasm)
   Gamma-butyrobetaine [extracellular space] ⇌ Gamma-butyrobetaine [periplasm]
   Genes: phoE or ompF or ompN or ompC

121. Glycerophosphserine transport via diffusion (extracellular to periplasm)
   Glycerophosphoserine [extracellular space] ⇌ Glycerophosphoserine [periplasm]
   Genes: phoE or ompF or ompN or ompC

122. GDP transport via diffusion (extracellular to periplasm)
   GDP [extracellular space] ⇌ GDP [periplasm]
   Genes: ompN or ompC or ompF or phoE

123. D-gluconate transport via diffusion (extracellular to periplasm)
   D-Gluconate [extracellular space] ⇌ D-Gluconate [periplasm]
   Genes: phoE or ompF or ompN or ompC

124. D-glucarate transport via diffusion (extracellular to periplasm)
   D-Glucarate [extracellular space] ⇌ D-Glucarate [periplasm]
   Genes: phoE or ompF or ompN or ompC

125. D-glucuronate 1-phosphate transport via diffusion (extracellular to periplasm)
   D-Glucuronate 1-phosphate [extracellular space] ⇌ D-Glucuronate 1-phosphate [periplasm]
   Genes: phoE or ompF or ompN or ompC

126. D-glucuronat transport via diffusion (extracellular to periplasm)
   D-Glucuronate [extracellular space] ⇌ D-Glucuronate [periplasm]
   Genes: phoE or ompF or ompN or ompC

127. Glucose transport via diffusion (extracellular to periplasm)
   D-Glucose [extracellular space] ⇌ D-Glucose [periplasm]
   Genes: phoE or ompF or ompN or ompC

128. L-glutamine transport via diffusion (extracellular to periplasm)
   L-Glutamine [extracellular space] ⇌ L-Glutamine [periplasm]
   Genes: phoE or ompF or ompN or ompC

129. Glycerol-3-phosphate transport via diffusion (extracellular to periplasm)
   Glycerol 3-phosphate [extracellular space] ⇌ Glycerol 3-phosphate [periplasm]
   Genes: phoE or ompF or ompN or ompC

130. D-glycerate transport via diffusion (extracellular to periplasm)
   (R)-Glycerate [extracellular space] ⇌ (R)-Glycerate [periplasm]
   Genes: phoE or ompF or ompN or ompC

131. Glycolate transport via diffusion (extracellular to periplasm)
   Glycolate [extracellular space] ⇌ Glycolate [periplasm]
   Genes: phoE or ompF or ompN or ompC

132. Glycerol transport via diffusion (extracellular to periplasm)
   Glycerol [extracellular space] ⇌ Glycerol [periplasm]
   Genes: phoE or ompF or ompN or ompC

133. L-glutamate transport via diffusion (extracellular to periplasm)
   L-Glutamate [extracellular space] ⇌ L-Glutamate [periplasm]
   Genes: phoE or ompF or ompN or ompC

Subsystem: Transport, Outer Membrane Porin